probable hydrolase (PA5177); also called yrfG

Organism: Pseudomonas aeruginosa PAO1
Location: Cytoplasmic
General function: metabolic process
Specific function: hydrolase activity

Gene Ontology
Function: hydrolase activity
Process: metabolic process